SUMO1 (SMT3 suppressor of mif two 3 homolog 1 (S. cerevisiae))
Signalling relations curated in SPIKE. Organism: Homo sapiens.

Member of: PML-NB  (complex)
Downstream: SUMO1 inhibits (-) the regulation of PARP1 by EP300 by sumoylation, acting on PARP1 [Messner 2009, PMID 19622798]
Downstream: SUMO1 inhibits (-) the regulation of AP by TDG, acting on TDG. SUMO-1 can specifically interact with dsDNA in a sequence-independent fashion. SUMO-1 binding to DNA can compete with other protein-DNA interactions at the example of the regulatory domain of Thymine-DNA Glycosylase [Eilebrecht 2010, PMID 20504299]
Interacts with: TDG (IP) [PMID 16189514, 16763556]; TAP1 (Y2H) [PMID 11112409]; PIAS2 (IP) [PMID 16189514]; C11orf65 (Y2H) [PMID 16189514, 17145710]; FOXL2 [PMID 19010791]; TNFRSF1A (IP) [PMID 16189514]; TP53 (IP) [PMID 16713569]; KPNA5 (IP) [PMID 16713569]; TOE1 (IP) [PMID 16169070]; RANGAP1 (IP) [PMID 16189514, 17000644, 17036045]; NFKB2 (IP) [PMID 18617892]; DNMT3B (Y2H) [PMID 17145710]; NF1 (IP) [PMID 17036045]; NFKBIA [PMID 9734360]; SP100 (IP) [PMID 16189514]; NR3C1 (IP) [PMID 16189514]; LEF1 [PMID 11731474]; MITF (IP) [PMID 16189514]; ACTN2 (IP) [PMID 16713569]; KPNA6 (IP) [PMID 16713569]; SOX10 (IP) [PMID 16494873]; MBD1 (IP) [PMID 17066076]; SENP1 [PMID 15896780]; PML (IP) [PMID 11948183, 16189514, 17036045]; PROX1 (IP) [PMID 18948102]
Interacts with: UBE2I (IP) [PMID 16713569, 17353931, 17491593]; SUMO1 (Y2H) [PMID 11112409]; SUMO1 (Y2H) [PMID 11112409]; PER3 [PMID 16494873]; TDP2 (IP) [PMID 16189514]; MEF2A (IP) [PMID 17036045]; ZBTB16 [PMID 18348865]; HIPK2 (IP) [PMID 15896780]; EGR1 (IP) [PMID 19057511]; ENOPH1 [PMID 10871618]; PTPN1 [PMID 17159996]; SIN3A (IP) [PMID 17036045]; SENP2 (Y2H) [PMID 15296745, 17145710]; DAXX (Y2H) [PMID 11112409, 17145710]; ELK1 (IP) [PMID 17036045]; FAS (IP) [PMID 16189514]; RWDD3 (IP) [PMID 17956732]